# Ganglioside GM1(t18:0)

SwissLipids class SLM:000758474.
Synonyms: beta-D-galactosyl-(1->3)-N-acetyl-beta-D-galactosaminyl-(1->4)-[N-acetyl-alpha-neuraminosyl-(2->3)]-beta-D-galactosyl-(1->4)-beta-D-glucosyl-(1<->1')-ceramide(t18:0)(1-)
Parent class: Ganglioside GM1a
Formula: C56H97N3O32R
SMILES: C([C@@H]([C@@H]([C@@H](CCCCCCCCCCCCCC)O)O)NC(*)=O)O[C@H]1[C@@H]([C@H]([C@@H]([C@H](O1)CO)O[C@H]2[C@@H]([C@H]([C@H]([C@H](O2)CO)O[C@H]3[C@@H]([C@H]([C@H]([C@H](O3)CO)O)O[C@H]4[C@@H]([C@H]([C@H]([C@H](O4)CO)O)O)O)NC(C)=O)O[C@@]5(C[C@@H]([C@H]([C@@](O5)([C@@H]([C@@H](CO)O)O)[H])NC(C)=O)O)C([O-])=O)O)O)O
ChEBI: CHEBI:141672
Lipid structures in the class: 85